MNXR196928: reaction in the MetaNetX namespace

Reaction: 12a-deshydroxy-desmethylanthrotainin (MNXM1368211) + H(+) (MNXM1) + O2 (MNXM735438) + NADPH (MNXM738702) = desmethylanthrotainin (MNXM148215) + NADP(+) (MNXM5) + H2O (WATER)
Mass and charge balanced.
Compounds:
- 12a-deshydroxy-desmethylanthrotainin (MNXM1368211; seedM:cpd35240), C19H14NO8, charge -1, SMILES NC(=O)C1=C([O-])C2C(=O)C3=C(C=C4C=C(O)C=C(O)C4=C3O)C[C@@]2(O)CC1=O
- H(+) (MNXM1; mnx:PROTON), H, charge 1, SMILES [H+]
- O2 (MNXM735438; chebi:15379), O2, charge 0, SMILES O=O
- NADPH (MNXM738702; chebi:57783), C21H26N7O17P3, charge -4, SMILES NC(=O)C1=CN([C@@H]2O[C@H](COP(=O)([O-])OP(=O)([O-])OC[C@H]3O[C@@H](N4C=NC5=C4N=CN=C5N)[C@H](OP(=O)([O-])[O-])[C@@H]3O)[C@@H](O)[C@H]2O)C=CC1
- desmethylanthrotainin (MNXM148215; metacycM:CPD-17873), C19H14NO9, charge -1, SMILES NC(=O)C1=C([O-])C[C@]2(O)CC3=CC4=CC(O)=CC(O)=C4C(O)=C3C(=O)[C@]2(O)C1=O
- NADP(+) (MNXM5; chebi:58349), C21H25N7O17P3, charge -3, SMILES NC(=O)C1=CC=C[N+]([C@@H]2O[C@H](COP(=O)([O-])OP(=O)([O-])OC[C@H]3O[C@@H](N4C=NC5=C4N=CN=C5N)[C@H](OP(=O)([O-])[O-])[C@@H]3O)[C@@H](O)[C@H]2O)=C1
- H2O (WATER; mnx:WATER), H2O, charge 0, SMILES [H]O[H]

The same reaction in each source database:
- ModelSEED rxn47953: NADPH + O2 + H+ + 12a-deshydroxy-desmethylanthrotainin = H2O + NADP + desmethylanthrotainin
